Organism: Homo sapiens
Source: OmniPath curated transcription factor targets

Targets, with the resources that list them (1):
- TP53 (tumor protein p53): KEGG

Transcription factor: RNF13 (ring finger protein 13)
